MNXR203286: reaction in the MetaNetX namespace

Reaction: reduced [NADPH--hemoprotein reductase] + O2 + L-tyrosine = oxidized [NADPH--hemoprotein reductase] + L-dopa + H2O
Not balanced or not checked.

The same reaction in each source database:
- Rhea 81063: L-tyrosine + reduced [NADPH--hemoprotein reductase] + O2 = L-dopa + oxidized [NADPH--hemoprotein reductase] + H2O + H(+)
